Gene set: NISHIMURA_ABI1_AHG2-1_UP
Species: Arabidopsis thaliana
Database: PlantGSEA
Description: Increased by abi1 in ahg2-1 back ground. (Table S3 PubmedID:19892832)

ABA and salicylic acid (SA) are believed to act antagonistically. We previously reported that an ABA-hypersensitive mutant ahg2-1, which had reduced expression of poly(A)-specific ribonuclease (PARN), exhibited pleiotropic phenotypes including unique enhanced ABA- and SA-sensitive phenotypes. In this study, we characterized the increased SA-sensitive phenotype of this mutant in detail and addressed its relationship with ABA-related and dwarf phenotypes. We found that the ahg2-1 mutant had a high endogenous SA level and an elevated resistance to bacterial pathogens. Double mutant analyses showed that Arabidopsis plants defective in the SA signaling pathway (npr1 and pad4 mutants and nahG transgenic plants) could suppress neither the ABA hypersensitivity nor the dwarf phenotypes. These results indicate that ABA-related, SA-related and dwarf phenotypes of the ahg2-1 mutant are independent of each other. To obtain more insight into the molecular basis of the effect of ahg2-1, microarray analyses were conducted not only for ahg2-1 but also for ahg2sid2 or ahg2abi1 so as to reduce the secondary effects of SA or ABA. The resulting Data indicate that ahg2-1 has a unique gene expression profile, consistent with the novel phenotype of this mutant. Detailed comparison of the expression profiles of up- or down-regulated genes implied that ahg2-1 somehow affects mitochondrial function. Our Data suggest that a partial loss of PARN activity affects ABA, SA and mitochondrial function independently, and that the regulation of mRNA levels is deeply implicated in diverse cellular functions
Authors: Liming Lai and Xijin Ge
Collection: Literature

Genes (119):
AT3G19550, AT3G26460, bZIP42, FLS2, AT5G47540, AT5G46730, AT4G21870, MSRB7, RLK1, AT5G50335, AT4G34880, UCH3, AT1G05575, AT4G18975, AT1G10110, ELP1, PYL4, AT2G07180, HIR1, AT5G48350, CRK41, SKS2, AT5G54930, EDF3, AT3G49310,
AT5G02080, AT3G46880, AT1G10880, AT2G26440, AT4G16920, AT2G43200, AT5G40060, MCC1, AT4G27050, HO3, AT5G47000, AT5G46140, AT4G18250, UMAMIT32, AOP3, AT3G45440, AT1G17610, SAL2, KELP, AT4G11000, VIM4, AT4G18330, FAS2, AT2G25735, AT3G29410,
COAB, AT5G03090, Prx37, CBL10, CYTC6A, MYC3, MC2, CRK5, BGAL10, AT4G16800, AT3G60290, AT5G39640, AT5G24240, APK4, AT5G11610, PTR3, AT4G17180, AT1G12790, XTH33, DFL2, UBP21, AT4G29770, AT2G15560, LOV1, RHA3B,
PORB, VIM3, PYL6, PRR3, AT4G31570, AT4G22350, AT3G45880, AT5G44820, AT1G13470, VIM2, GSTF14, TIN1, SQS2, AT3G44070, AT1G50290, AT3G46110, WPP3, AT5G52070, AGD9, AT1G78450, MYB62, AT4G25150, AT5G54090, ALN, AT2G19850,
AT3G23970, AT5G54400, AT5G15360, AT4G22280, AT5G59650, AT5G47250, GLP6, ACS8, AT5G46780, AT5G43680, AT1G02300, PMR6, AT4G19240, AT4G22960, G6PD4, PYL5, PRE1, AT4G01270, MSRB8
